Caption: Different stages of PIWI-interacting RNA (piRNA) biogenesis and function. Mature piRNAs are derived from precursor RNAs following a post-transcriptional processing through two alternative mechanisms. The primary maturation pathway involves cleavage of long, single-stranded piRNA clusters and the binding with PIWI proteins in the cytoplasm. The second mechanism is a self-amplifying loop (termed “ping-pong” cycle), in which an antisense piRNA binds PIWI proteins and triggers production of a sense piRNA that binds to Protein argonaute-3 (Ago 3). Nuclear PIWI/piRNA complexes regulate gene and transposon expression by epigenetic modifications. Once the piRNAs are loaded onto PIWI, the activity and/or expression of DNA methyltransferases (Hen 1) is increased, promoting methylation of promoter regions, preventing transcription factor binding, and interacting with histone methyltransferase. Cytoplasmic mature piRNA promotes mRNA decay by interacting with deadenylation complex, inhibits translation by directly binding with translation factors, and modulates cellular signaling by directly regulating the post-translational modifications.
Paper: Rising Roles of Small Noncoding RNAs in Cotranscriptional Regulation: In Silico Study of miRNA and piRNA Regulatory Network in Humans. Massimiliano Chetta, et al. Genes (Basel). 2020 May;11(5):482. PMC7290514, F5
Pathway figure: Different stages of PIWI-interacting RNA (piRNA) biogenesis and function
